Lignans
Mus musculus, Comparative Toxicogenomics Database, MeSH D017705

Lignans results in decreased expression of mRNA:
- Hmgb1, Il1b, Il6, Nos2, Tgfb1, Tgfbr1, Tnf (PMID 26678224)

Lignans results in increased expression of mRNA:
- Gstm1, Hmox1, Nqo1 (PMID 26678224)

Interactions in context:
- Lignans inhibits the reaction [Asbestos, Crocidolite results in increased expression of HMGB1 protein] (PMID 26678224)
- Lignans inhibits the reaction [Asbestos, Crocidolite results in increased expression of IL1B protein] (PMID 26678224)
- Lignans inhibits the reaction [Asbestos, Crocidolite results in increased expression of IL6 protein] (PMID 26678224)
- Lignans inhibits the reaction [Asbestos, Crocidolite results in increased expression of TGFB1 protein] (PMID 26678224)
- Lignans inhibits the reaction [Asbestos, Crocidolite results in increased expression of TNF protein] (PMID 26678224)

Effects on cell and tissue processes:
- Lignans analog results in decreased cell population proliferation, in Breast, Cell Line, Tumor (PMID 26620693)
- Lignans inhibits the reaction [Asbestos, Crocidolite results in increased lipid oxidation], in Peritoneal Cavity (PMID 26678224)
- Lignans inhibits the reaction [[Asbestos, Crocidolite results in increased lipid oxidation] which results in increased abundance of Malondialdehyde], in Peritoneal Cavity (PMID 26678224)
- Lignans inhibits the reaction [Asbestos, Crocidolite results in increased positive regulation of cellular extravasation], in Peritoneal Cavity, Leukocytes (PMID 26678224)
- Lignans inhibits the reaction [Asbestos, Crocidolite results in increased positive regulation of macrophage chemotaxis], in Peritoneal Cavity (PMID 26678224)
- Lignans inhibits the reaction [Asbestos, Crocidolite results in increased positive regulation of neutrophil chemotaxis], in Peritoneal Cavity (PMID 26678224)
- Lignans inhibits the reaction [Asbestos, Crocidolite results in increased positive regulation of nitric oxide biosynthetic process], in Peritoneal Cavity (PMID 26678224)
- Lignans inhibits the reaction [[Asbestos, Crocidolite results in increased positive regulation of nitric oxide biosynthetic process] which results in increased abundance of Nitrites], in Peritoneal Cavity (PMID 26678224)
